STAR: pathway-derived functional interactions
Reactome functional interaction network. Organism: Homo sapiens.

STAR is acted on by [expression control] CEBPA, SP1.
STAR is functionally linked, without direction, to [same complex, shared input] AFG3L2, LONP1.
STAR is functionally linked, without direction, to [shared input] STARD3, STARD3NL.